protoaustinoid A (cpd39083) in ModelSEED biochemistry

formula C26H38O5, charge 0; SMILES C=C1[C@@]2(C)C[C@H]3[C@]4(C)CC[C@@H](O)C(C)(C)[C@H]4CC[C@]3(C)[C@]1(C(=O)OC)C(=O)[C@H](C)C2=O; InChIKey RYGSIWHMOJZNHQ-LXDQHLFBSA-N

ChEBI 156350

Consumed in:
- O2 + 3 H+ + Donor-H2 + protoaustinoid A <=> H2O + Sulfur-Acceptors + berkeleyone A (rxn55798)
- Sulfur-Acceptors + protoaustinoid A <=> 2 H+ + Donor-H2 + protoaustinoid B (rxn55806)